RHEA:25444: (E,E)-germacrene B synthase

Enzyme classification: EC 4.2.3.71, (E,E)-germacrene B synthase
Equation: (2E,6E)-farnesyl diphosphate = (1E,4E)-germacrene B + diphosphate
Left side:
- (2E,6E)-farnesyl diphosphate [2-trans,6-trans-farnesyl diphosphate(3−)]: CHEBI:175763; formula C15H25O7P2, charge -3; SMILES CC(C)=CCC/C(C)=C/CC/C(C)=C/COP(=O)([O-])OP(=O)([O-])[O-]
Right side:
- (1E,4E)-germacrene B: CHEBI:5337; formula C15H24, charge 0; SMILES CC(C)=C1C/C=C(\C)CC/C=C(\C)CC1
- diphosphate [diphosphate(3−)]: CHEBI:33019; formula HO7P2, charge -3; SMILES O=P([O-])([O-])OP(=O)([O-])O
Reaction SMILES (left to right): CC(C)=CCC/C(C)=C/CC/C(C)=C/COP(=O)([O-])OP(=O)([O-])[O-]>>CC(C)=C1C/C=C(\C)CC/C=C(\C)CC1.O=P([O-])([O-])OP(=O)([O-])O
Status: approved, chemically balanced.
Cross-references: MetaCyc RXN-8553; KEGG R08545

Enzymes curated in Swiss-Prot (4 proteins, 3 organisms):
- Abies grandis (Grand fir) (Pinus grandis): ag4, Delta-selinene synthase (O64404; experimental; PMID:9442047)
- Cannabis sativa (Hemp) (Marijuana): TPS16CC, Germacrene B synthase TPS16CC (A0A4Y5L9K3; physiological direction left-to-right; experimental; PMID:31138625)
- Solanum habrochaites (Wild tomato) (Lycopersicon hirsutum): TPS9, Terpene synthase 9 (G8H5M7; physiological direction left-to-right; experimental; PMID:21818683); SSTLH1, (E,E)-germacrene B synthase (Q9FQ27; experimental; PMID:11090225)

Literature: PMID:11090225, PMID:9442047
